Pathway figure: Simplified signaling pathway of the effects of resveratrol involved in metabolic control in the skeletal muscle
Paper: Improving Glucose Metabolism With Resveratrol in a Swine Model of Metabolic Syndrome Through Alteration of Signaling Pathways in the Liver and Skeletal Muscle. Thomas A. Burgess, et al. Arch Surg. ;146(5):556-564. PMC3285438, F5
Candidate Homo sapiens genes, from OCR of the figure and alias matching: RBP4, IRS1, SIRT1

Caption: Simplified signaling pathway of the effects of resveratrol involved in metabolic control in the skeletal muscle. Resveratrol activates SIRT1. This increases the expression of insulin receptor substrate 1 (IRS-1) and in the presence of insulin increases the activity of phosphoinositide 3-kinase (PI3K). Phosphoinositide 3-kinase increases the activity of AKT by phosphorylating it at threonine 308. Phosphorylated AKT (pAKT) activity stimulates translocation of glucose transporter type 4 (Glut 4) to the membrane of the skeletal muscle cells, increasing glucose uptake. Phosphoinositide 3-kinase is inhibited by retinol binding protein 4 (RBP4), which is released by adipose tissue. Retinol binding protein 4 expression is increased by obesity but is inhibited by resveratrol. Resveratrol, through SIRT1, also increases levels of peroxisome proliferating activation receptor γ coactivator 1α (PGC-1α), peroxisome proliferator-activated receptor γ (PPAR-γ), and peroxisome proliferator-activated receptor α (PPAR-α). Peroxisome proliferating activation receptor γ coactivator 1α upregulates the expression of Glut 4 and activates PPAR-γ in skeletal muscle, increasing whole-body insulin sensitivity. Peroxisome proliferating activation receptor γ coactivator 1α also increases mitochondrial activity and energy-store oxidation. Peroxisome proliferator-activated receptor γ increases the expression of proteins important to metabolic homeostasis, such as IRS-2, which also increase insulin sensitivity. Peroxisome proliferator-activated receptor α has been shown to reduce the level of free fatty acids (FFAs) and lipid deposition in peripheral tissue that contributes to insulin resistance; thus, PPAR-α increases insulin sensitivity.
